Curated chemical-gene interactions, Comparative Toxicogenomics Database
Organism: Ovis aries

Interactions in context:
- the compound inhibits the reaction [bisphenol A results in increased expression of ATF4 mRNA] (PMID 37691111)
- the compound inhibits the reaction [bisphenol A results in increased expression of ATF6 mRNA] (PMID 37691111)
- the compound inhibits the reaction [bisphenol A results in increased expression of ATF6 protein] (PMID 37691111)
- the compound inhibits the reaction [bisphenol A results in increased expression of BAX mRNA] (PMID 37691111)
- the compound inhibits the reaction [bisphenol A results in increased expression of BAX protein] (PMID 37691111)
- the compound inhibits the reaction [bisphenol A results in decreased expression of BCL2 mRNA] (PMID 37691111)
- the compound inhibits the reaction [bisphenol A results in decreased expression of BCL2 protein] (PMID 37691111)
- the compound inhibits the reaction [bisphenol A results in increased expression of BECN1 mRNA] (PMID 37691111)
- the compound inhibits the reaction [bisphenol A results in increased expression of CASP3 mRNA] (PMID 37691111)
- the compound inhibits the reaction [bisphenol A results in increased expression of CASP3 protein] (PMID 37691111)
- the compound inhibits the reaction [bisphenol A results in increased expression of CASP8 mRNA] (PMID 37691111)
- the compound inhibits the reaction [bisphenol A results in increased expression of CASP9 mRNA] (PMID 37691111)
- the compound inhibits the reaction [bisphenol A results in decreased expression of CAT mRNA] (PMID 37691111)
- the compound inhibits the reaction [bisphenol A results in decreased expression of CAT protein] (PMID 37691111)
- the compound inhibits the reaction [bisphenol A results in decreased expression of CLDN1 mRNA] (PMID 37691111)
- the compound inhibits the reaction [bisphenol A results in decreased expression of CLDN1 protein] (PMID 37691111)
- the compound inhibits the reaction [bisphenol A results in increased expression of DDIT3 mRNA] (PMID 37691111)
- the compound inhibits the reaction [bisphenol A results in increased expression of DDIT3 protein] (PMID 37691111)
- the compound inhibits the reaction [bisphenol A results in increased expression of FAS mRNA] (PMID 37691111)
- the compound inhibits the reaction [bisphenol A results in decreased expression of GABPB1 mRNA] (PMID 37691111)
- the compound inhibits the reaction [bisphenol A results in decreased expression of GPX1 mRNA] (PMID 37691111)
- the compound inhibits the reaction [bisphenol A results in decreased expression of GPX1 protein] (PMID 37691111)
- the compound inhibits the reaction [bisphenol A results in decreased expression of HMOX1 mRNA] (PMID 37691111)
- the compound inhibits the reaction [bisphenol A results in increased expression of HSPA5 mRNA] (PMID 37691111)
- the compound inhibits the reaction [bisphenol A results in increased expression of HSPA5 protein] (PMID 37691111)
- the compound inhibits the reaction [bisphenol A results in increased expression of IL1B mRNA] (PMID 37691111)
- the compound inhibits the reaction [bisphenol A results in increased expression of IL1B protein] (PMID 37691111)
- the compound inhibits the reaction [bisphenol A results in increased expression of IL6 mRNA] (PMID 37691111)
- the compound inhibits the reaction [bisphenol A results in increased expression of IL6 protein] (PMID 37691111)
- the compound inhibits the reaction [bisphenol A results in increased expression of MAP1LC3A mRNA] (PMID 37691111)
- the compound inhibits the reaction [bisphenol A results in increased lipidation of MAP1LC3B protein] (PMID 37691111)
- the compound inhibits the reaction [bisphenol A results in increased expression of MYD88 mRNA] (PMID 37691111)
- the compound inhibits the reaction [bisphenol A results in decreased expression of NQO1 mRNA] (PMID 37691111)
- the compound inhibits the reaction [bisphenol A results in decreased expression of OCLN mRNA] (PMID 37691111)
- the compound inhibits the reaction [bisphenol A results in decreased expression of OCLN protein] (PMID 37691111)
- the compound inhibits the reaction [bisphenol A results in increased expression of PINK1 protein] (PMID 37691111)
- the compound inhibits the reaction [bisphenol A results in increased expression of PRKN protein] (PMID 37691111)
- the compound inhibits the reaction [bisphenol A results in increased expression of and results in increased phosphorylation of RELA protein] (PMID 37691111)
- the compound inhibits the reaction [bisphenol A results in decreased expression of SOD2 mRNA] (PMID 37691111)
- the compound inhibits the reaction [bisphenol A results in decreased expression of SOD2 protein] (PMID 37691111)
- the compound inhibits the reaction [bisphenol A results in decreased expression of TJP1 mRNA] (PMID 37691111)
- the compound inhibits the reaction [bisphenol A results in decreased expression of TJP1 protein] (PMID 37691111)
- the compound inhibits the reaction [bisphenol A results in increased expression of TLR4 mRNA] (PMID 37691111)
- the compound inhibits the reaction [bisphenol A results in increased expression of TLR4 protein] (PMID 37691111)
- the compound inhibits the reaction [bisphenol A results in increased expression of TNF mRNA] (PMID 37691111)
- the compound inhibits the reaction [bisphenol A results in increased expression of TNF protein] (PMID 37691111)
- the compound inhibits the reaction [bisphenol A results in increased expression of TNFSF11 mRNA] (PMID 37691111)
- the compound inhibits the reaction [bisphenol A results in increased expression of TP53 mRNA] (PMID 37691111)
- the compound inhibits the reaction [bisphenol A results in increased expression of ULK1 mRNA] (PMID 37691111)

Effects on cell and tissue processes:
- the compound inhibits the reaction [[bisphenol A affects ATP metabolic process] which results in decreased abundance of Adenosine Triphosphate], in Trophoblasts, Cells, Cultured, Mitochondria (PMID 37691111)
- the compound inhibits the reaction [bisphenol A results in decreased cellular metabolic process], in Trophoblasts, Cells, Cultured (PMID 37691111)
- the compound inhibits the reaction [bisphenol A results in decreased cytochrome-c oxidase activity], in Trophoblasts, Cells, Cultured, Mitochondria (PMID 37691111)
- the compound inhibits the reaction [[bisphenol A affects estrogen metabolic process] which results in increased abundance of Estradiol], in Trophoblasts, Cells, Cultured (PMID 37691111)
- the compound inhibits the reaction [bisphenol A results in decreased glutathione peroxidase activity], in Trophoblasts, Cells, Cultured (PMID 37691111)
- the compound inhibits the reaction [[bisphenol A results in increased lipid oxidation] which results in increased abundance of Malondialdehyde], in Trophoblasts, Cells, Cultured (PMID 37691111)
- the compound inhibits the reaction [bisphenol A results in decreased NADH dehydrogenase (ubiquinone) activity], in Trophoblasts, Cells, Cultured, Mitochondria (PMID 37691111)
- the compound inhibits the reaction [[bisphenol A affects progesterone metabolic process] which results in decreased abundance of Progesterone], in Trophoblasts, Cells, Cultured (PMID 37691111)
- the compound inhibits the reaction [[bisphenol A affects reactive oxygen species metabolic process] which results in increased abundance of Reactive Oxygen Species], in Trophoblasts, Cells, Cultured, Mitochondria (PMID 37691111)
- the compound inhibits the reaction [bisphenol A affects regulation of mitochondrial membrane potential], in Trophoblasts, Cells, Cultured, Mitochondria (PMID 37691111)
- the compound inhibits the reaction [bisphenol A results in decreased succinate dehydrogenase (ubiquinone) activity], in Trophoblasts, Cells, Cultured, Mitochondria (PMID 37691111)
- the compound inhibits the reaction [bisphenol A results in decreased superoxide dismutase activity], in Trophoblasts, Cells, Cultured (PMID 37691111)
- the compound inhibits the reaction [bisphenol A results in decreased ubiquinol-cytochrome-c reductase activity], in Trophoblasts, Cells, Cultured, Mitochondria (PMID 37691111)

Compound: 4-phenylbutyric acid (MeSH C075773)
